Organism: Xanthomonas campestris pv. campestris (strain ATCC 33913 / DSM 3586 / NCPPB 528 / LMG 568 / P 25)

Member: tRNA-cytidine(32) 2-sulfurtransferase, gene ttcA (XCC4099), UniProt Q8P3H2, EC 2.8.1.-
  cytidine(32) in tRNA + S-sulfanyl-L-cysteinyl-[cysteine desulfurase] + AH2 + ATP => 2-thiocytidine(32) in tRNA + L-cysteinyl-[cysteine desulfurase] + A + AMP + diphosphate + H(+) [RHEA:57048]
  Cofactors: Mg(2+), [4Fe-4S] cluster
  Location: Cytoplasm
  Evidence for the pathway: by sequence model

Pathway: tRNA modification in Xanthomonas campestris pv. campestris (strain ATCC 33913 / DSM 3586 / NCPPB 528 / LMG 568 / P 25).
